MNXR154307: Acyl-CoA: diacylglycerol acyltransferase (18:1(9Z)/20:5(5Z,8Z,11Z,14Z,17Z)/22:6(4Z,7Z,10Z,13Z,16Z,19Z))

Reaction: 1,2-Diacyl-sn-glycerol(18:1(9Z)/20:5(5Z,8Z,11Z,14Z,17Z)) + (4Z,7Z,10Z,13Z,16Z,19Z)-docosahexaenoyl-CoA = Triacylglycerol (18:1(9Z)/20:5(5Z,8Z,11Z,14Z,17Z)/22:6(4Z,7Z,10Z,13Z,16Z,19Z)) + CoA
Not balanced or not checked.

The same reaction in each source database:
- BiGG ACOADAGAT_OLE_EPA_DHA_c (Acyl-CoA: diacylglycerol acyltransferase (18:1(9Z)/20:5(5Z,8Z,11Z,14Z,17Z)/22:6(4Z,7Z,10Z,13Z,16Z,19Z))): Coenzyme A + Triacylglycerol (18:1(9Z)/20:5(5Z,8Z,11Z,14Z,17Z)/22:6(4Z,7Z,10Z,13Z,16Z,19Z)) = Cervonyl coenzyme A + 1,2-Diacyl-sn-glycerol(18:1(9Z)/20:5(5Z,8Z,11Z,14Z,17Z))
